viper (ZFIN:ZDB-GENE-070117-2454)
Organism: Danio rerio
Type: Gene Ontology causal activity model

Annotated activities:
- ZDB-GENE-070117-2454 acts causally upstream of or within ventricular system development [mutant phenotype: PMID 9007241]
- ZDB-GENE-070117-2454 acts causally upstream of or within heart contraction [mutant phenotype: PMID 9007249]